Organism: Caenorhabditis elegans
Source: miRTarBase
Content: experimentally tested microRNA to target interactions; genes are those of the organism named

Repressed targets with strong evidence (2):
- sqv-7 (UDP-sugar transporter sqv-7): GFP reporter assay; PMID 24052309
- sqv-5 (Chondroitin sulfate synthase sqv-5;Hexosyltransferase): GFP reporter assay (site AUCUUUGAUUGUUUCUAGCUUUAC, UUGAUUGUUCUUCGCUUUAA); PMID 24052309

microRNA: cel-miR-79-3p
